Reaction: 5'-deoxyadenosine + Vitamin B12r + (S)-2-hydroxypropylphosphonate + L-methionine = S-adenosyl-L-methionine + 2-hydroxyethylphosphonate + Methylcobalamin + e(-)
Not balanced or not checked.
Compounds:
- 5'-deoxyadenosine (MNXM1103313; chebi:17319), C10H13N5O3, charge 0, SMILES C[C@H]1O[C@@H](N2C=NC3=C2N=CN=C3N)[C@H](O)[C@@H]1O
- Vitamin B12r (MNXM1104738; seedM:cpd00423), C62H87CoN13O14P, charge -1, SMILES CC1=C(C)C=C2C(=C1)N1C=[N+]2[C@H]2O[C@H](CO)[C@@H](OP(=O)([O-])O[C@H](C)CNC(=O)CC[C@@]3(C)C4=C(C)C5=[N+]6C(=CC7=C(CCC(N)=O)[C@](C)(CC(N)=O)C8=C(C)C9=[N+]%10[C@@](C)([C@@H]([C@@H]3CC(N)=O)N4[Co-3]16%10N78)[C@@](C)(CC(N)=O)[C@@H]9CCC(N)=O)C(C)(C)[C@@H]5CCC(N)=O)[C@H]2O
- (S)-2-hydroxypropylphosphonate (MNXM732953; chebi:62246), C3H8O4P, charge -1, SMILES C[C@H](O)CP(=O)([O-])O
- L-methionine (MNXM738804; chebi:57844), C5H11NO2S, charge 0, SMILES CSCC[C@H]([NH3+])C(=O)[O-]
- S-adenosyl-L-methionine (MNXM1363767; chebi:59789), C15H23N6O5S, charge 1, SMILES C[S+](CC[C@H]([NH3+])C(=O)[O-])C[C@H]1O[C@@H](N2C=NC3=C2N=CN=C3N)[C@H](O)[C@@H]1O
- 2-hydroxyethylphosphonate (MNXM2067; chebi:60991), C2H6O4P, charge -1, SMILES O=P([O-])(O)CCO
- Methylcobalamin (MNXM727391; seedM:cpd12878), C63H90CoN13O14P, charge -1, SMILES CC1=C(C)C=C2C(=C1)N1C=[N+]2[C@H]2O[C@H](CO)[C@@H](OP(=O)([O-])O[C@H](C)CNC(=O)CC[C@@]3(C)C4=C(C)C5=[N+]6C(=CC7=C(CCC(N)=O)[C@](C)(CC(N)=O)C8=C(C)C9=[N+]%10[C@@](C)([C@@H]([C@@H]3CC(N)=O)N4[Co-3]16%10(C)N78)[C@@](C)(CC(N)=O)[C@@H]9CCC(N)=O)C(C)(C)[C@@H]5CCC(N)=O)[C@H]2O
- e(-) (MNXM861; chebi:10545)

The same reaction in each source database:
- KEGG: 2-Hydroxyethylphosphonate + Methylcobalamin + S-Adenosyl-L-methionine + H+ + e- <=> (S)-2-Hydroxypropylphosphonate + Cob(II)alamin + 5'-Deoxyadenosine + L-Methionine
- ModelSEED: S-Adenosyl-L-methionine + 2-Hydroxyethylphosphonate + e- + Methylcobalamin = L-Methionine + Vitamin B12r + 5'-Deoxyadenosine + 2-Hydroxypropylphosphonate

Names: methylcobalamin:2-hydroxyethylphosphonate C-methyltransferase; R08862; cytidylyl-2-hydroxyethylphosphonate methyltransferase
EC numbers: 2.1.1.308 (cytidylyl-2-hydroxyethylphosphonate methyltransferase)
Source identifiers: KEGG R08862, ModelSEED rxn14364
MetaNetX MNXR112354
